Relations of Homo sapiens MEGF6 in Comparative Toxicogenomics Database, through Pathway Commons
Pathway Commons computed the links between genes from records about chemicals. Many just mean that two genes share a chemical or a treatment in the cited papers.

MEGF6 has its expression controlled by INS [PMID 28628672]; NOG [PMID 27188386]; PPARA [PMID 19710929]; TGFB1 [PMID 30165855].
MEGF6 has its state changed by AQP7 [PMID 11972053, 32406909]; AQP9 [PMID 11972053, 19341753, 32406909]; AS3MT [PMID 28537708, 32406909]; CTSL [PMID 23968587, 32406909]; GSTO1 [PMID 16930657, 32406909]; PNP [PMID 12928150, 19248796, 32406909]; SLCO1B1 [PMID 16479312, 32406909].
MEGF6 is affected by 17beta-estradiol [PMID 30165855]; 2,3,7,8-tetrachlorodibenzodioxine [PMID 17942748, 29704546]; 3-isobutyl-1-methyl-7H-xanthine [PMID 28628672]; 4,4'-sulfonyldiphenol [PMID 31601247]; 5-azacytidine [PMID 19194470]; Aflatoxin B2 alpha [PMID 30157460]; Arsenic [PMID 25304211]; Arsenic Trioxide [PMID 26705709]; CH-223191 [PMID 29704546]; N(alpha)-methyl-L-tryptophan [PMID 31054353]; S-(1,2-dichlorovinyl)-L-cysteine [PMID 35811015]; T-2 toxin [PMID 31863870]; acrylamide [PMID 32763439]; aflatoxin B1 [PMID 22100608, 30157460]; all-trans-retinoic acid [PMID 23724009]; arsenite(3-) [PMID 32406909]; benzo[a]pyrene [PMID 27901495, 30157460]; benzo[e]pyrene [PMID 30157460]; bisphenol A [PMID 31601247]; bisphenol F [PMID 31601247]; calcitriol [PMID 21592394]; cisplatin [PMID 27392435, 27594783]; copper(II) sulfate [PMID 19549813]; cyclosporin A [PMID 25562108, 27989131]; dexamethasone [PMID 25047013, 28628672].
MEGF6 is affected by dorsomorphin [PMID 27188386]; fulvestrant [PMID 31601247]; indometacin [PMID 28628672]; methapyrilene [PMID 30157460]; methylarsonous acid [PMID 24625837]; nickel atom [PMID 24768652, 25583101]; ozone [PMID 35430440]; phenylmercury acetate [PMID 26272509, 27188386]; pirinixic acid [PMID 19710929]; potassium chromate [PMID 22714537]; propanal [PMID 26079696]; quercetin [PMID 21632981]; silicon dioxide [PMID 25895662]; sodium arsenite [PMID 28589171, 34032870]; sunitinib [PMID 31533062]; testosterone [PMID 21592394]; tris(2-butoxyethyl) phosphate [PMID 29024780]; valproic acid [PMID 26272509, 27188386, 28001369, 29154799].
MEGF6 is in a complex with G3BP1.